Organism: Methylorubrum extorquens (strain DSM 6343 / CIP 106787 / DM4) (Methylobacterium extorquens)

Sub-pathway: O-succinyl-L-homoserine from L-homoserine
Step 1 of 1: Homoserine O-succinyltransferase, gene metAS (METDI5657), UniProt C7C8V4, EC 2.3.1.46
  L-homoserine + succinyl-CoA = O-succinyl-L-homoserine + CoA [RHEA:22008] PMID:28581482
  Location: Cytoplasm
  Evidence for the pathway: by sequence model

Pathway: L-methionine biosynthesis via de novo pathway (amino-acid biosynthesis) in Methylorubrum extorquens (strain DSM 6343 / CIP 106787 / DM4) (Methylobacterium extorquens).
